PER2
Type: protein
Organism: Homo sapiens
Identifier: O15055
Protein name: Period circadian protein homolog 2

Curated causal relations that act on it:
- ARNTL (Basic helix-loop-helix ARNT-like protein 1) increases the expression of PER2 by transcriptional regulation (indirect).
  Evidence (PMID 22750052): Mammalian clocks are primarily based on a transcription and translation feedback loop in which a heterodimeric complex of the transcription factors CLOCK (circadian locomotor output cycles kaput) and BMAL1 (brain and muscle Arnt-like protein 1) activates the expression of its own repressors, the period (PER1-3) and cryptochrome (CRY1,2) proteins.
- BMAL1/NPAS2 (complex: CLOCK, NPAS2) increases the expression of PER2 by transcriptional regulation.
  Evidence (PMID 20817722; Homo sapiens): The mammalian clock is regulated at the cellular level by a transcriptional/translational feedback loop. BMAL1/clock (or NPAS2) heterodimers activate the expression of the period (PER) and cryptochrome (CRY) genes acting as transcription factors directed to the PER and CRY promoters via E-box elements.
- CEBPA (CCAAT/enhancer-binding protein alpha) increases the expression of PER2 by transcriptional regulation (indirect).
  Evidence (PMID 22260161; Homo sapiens): We have previously shown that PER2 is a downstream CCAAT-enhancer-binding protein (C/EBP)-target gene, and its disruption might be involved in the initiation and progression of acute myelogenous leukemia (AML)
- CLOCK (Circadian locomoter output cycles protein kaput) increases the expression of PER2 by transcriptional regulation (indirect).
  Evidence (PMID 22750052): Mammalian clocks are primarily based on a transcription and translation feedback loop in which a heterodimeric complex of the transcription factors CLOCK (circadian locomotor output cycles kaput) and BMAL1 (brain and muscle Arnt-like protein 1) activates the expression of its own repressors, the period (PER1-3) and cryptochrome (CRY1,2) proteins.
- CLOCK/BMAL1 (complex: ARNTL, CLOCK) increases the expression of PER2 by transcriptional regulation (indirect).
  Evidence (PMID 22750052): Mammalian clocks are primarily based on a transcription and translation feedback loop in which a heterodimeric complex of the transcription factors CLOCK (circadian locomotor output cycles kaput) and BMAL1 (brain and muscle Arnt-like protein 1) activates the expression of its own repressors, the period (PER1-3) and cryptochrome (CRY1,2) proteins.
- NR3C1 (Glucocorticoid receptor) increases the expression of PER2 by transcriptional regulation.
  Evidence (PMID 19805059; Homo sapiens): GR directly regulates transcription of circadian clock components in mouse and human primary MSCs. Per2, E4bp4, Per1, and Timeless rapidly respond to glucocorticoid stimulation. Primary glucocorticoid receptor (GR) target genes are those at which GR occupies a nearby genomic glucocorticoid response element (GRE) and regulates target gene transcription
- RAI1 (Retinoic acid-induced protein 1) increases the expression of PER2 by transcriptional regulation (indirect).
  Evidence (PMID 22578325; Mus musculus): Data further show that haploinsufficiency of RAI1 and Rai1 in SMS fibroblasts and the mouse hypothalamus, respectively, results in the transcriptional dysregulation of the circadian clock and causes altered expression and regulation of multiple circadian genes, including PER2, PER3, CRY1, BMAL1, and others.
- CSNK1D (Casein kinase I isoform delta) destabilizes PER2 by phosphorylation at Ser480 (PVPHSGSsGYGSLGS).
  Evidence (PMID 30425162; in vitro): Priming-independent clusters located in the C-terminal portion of PER2's PAS domains are targeted by CK1ε/δ and are required for ubiquitin ligase–mediated degradation of PER2
  Evidence (PMID 11165242; Homo sapiens): Human casein kinase Idelta phosphorylation of human circadian clock proteins period 1 and 2. We have now extended our previous studies to show that human casein kinase Idelta (hCKIdelta), the closest homologue to hCKIepsilon, associates with and phosphorylates hPER1 and causes protein instability. Furthermore, we observed that both hCKIdelta and hCKIepsilon phosphorylated and caused protein instability of human period 2 protein (hPER2).
- CSNK1E (Casein kinase I isoform epsilon) destabilizes PER2 by phosphorylation at Ser480 (PVPHSGSsGYGSLGS).
  Evidence (PMID 17525164; in vitro): AMPK enhances mPer2 degradation and CKIɛ activity by phosphorylating Ser-389 of CKIɛ. One of the regulators of the period length is casein kinase Iepsilon (CKIepsilon), which by phosphorylating and inducing the degradation of the circadian clock component, mPer2, shortens the period length. AMPK phosphorylates Ser-389 of CKIepsilon, resulting in increased CKIepsilon activity and degradation of mPer2.
  Evidence (PMID 15767683; Mus musculus): The mammalian circadian regulatory proteins PER1 and PER2 undergo a daily cycle of accumulation followed by phosphorylation and degradation. CKIepsilon-mediated phosphorylation of PER2 recruits the ubiquitin ligase adapter protein beta-TrCP to a specific site, and dominant negative beta-TrCP blocks phosphorylation-dependent degradation of mPER2. These results provide a biochemical mechanism and functional relevance for the observed phosphorylation-degradation cycle of mammalian PER2.
  Evidence (PMID 30425162; in vitro): Priming-independent clusters located in the C-terminal portion of PER2's PAS domains are targeted by CK1ε/δ and are required for ubiquitin ligase–mediated degradation of PER2
- SIK3 (Serine/threonine-protein kinase SIK3) destabilizes PER2 by phosphorylation.
  Evidence (PMID 29227248; Homo sapiens): In the current study, we found that SIK3 promotes phosphorylation of PER2 and regulates the abundance of the protein by accelerating its degradation.
- MDM2 (E3 ubiquitin-protein ligase Mdm2) destabilizes PER2 by polyubiquitination.
  Evidence (PMID 30425162; Homo sapiens): We identified PER2 as a previously uncharacterized substrate for the ubiquitin ligase mouse double minute 2 homolog (MDM2) and found that MDM2 targeted PER2 for degradation in a manner independent of PER2 phosphorylation.
- BHLHE40 (Class E basic helix-loop-helix protein 40) represses the expression of PER2 by transcriptional regulation (indirect).
  Evidence (PMID 14672706; Mus musculus, NIH-3T3 cell): Forced expression of Clock/Bmal increased endogenous Dec1 mRNA level, and overexpression of Dec1 resulted in suppression of Dec2, Per2, and Dbp expression
- SCF-betaTRCP (complex: SKP1, CUL1, BTRC) destabilizes PER2 by ubiquitination.
  Evidence (PMID 17876059; Homo sapiens): Here, the authors show that the F-box protein beta-transducin repeat containing protein 1 (beta-TrCP1) as part of the E3 ubiquitin ligase complex is an essential component of the mammalian circadian oscillator. Down-regulation of endogenous beta-TrCP1 as well as expression of a dominant-negative form both result in lengthening of the circadian period in oscillating fibroblasts. These phenotypes are due to an impaired degradation of PERIOD (PER) proteins, since expression of beta-TrCP interaction-deficient PER2 variants--but not wild-type PER2--results in a dramatic stabilization of PER2 protein as well as in the disruption of circadian rhythmicity.